A compound

[Properties]
- Formula: C15H12O4
- Exact mass: 256.0736
- Mol weight: 256.25

[Reactions]
- Phenanthrene-4-carboxylate + Oxygen + NADH + H+ <=> this compound + NAD+ (R09165, EC 1.14.12.-)
- this compound <=> Phenanthrene-3,4-diol + CO2 (R09166, EC 1.3.-.-)

[Pathways]
- Polycyclic aromatic hydrocarbon degradation (map00624)
- Microbial metabolism in diverse environments (map01120)

Name of this compound: cis-3,4-Phenanthrenedihydrodiol-4-carboxylate
KEGG compound C18256

[Cross-references]
- PubChem: 103061438
